a 1,3-diacylglycerol + a fatty acyl-CoA = a triacylglycerol + CoA
Rhea reaction RHEA:68152

Left side:
- a 1,3-diacylglycerol [1,3-diglyceride]: CHEBI:47777; formula C5H6O5R2, charge 0; SMILES [1*]C(=O)OCC(O)COC([2*])=O
- a fatty acyl-CoA [fatty acyl-CoA(4−)]: CHEBI:77636; formula C22H31N7O17P3SR, charge -4; SMILES *C(=O)SCCNC(=O)CCNC(=O)[C@H](O)C(C)(C)COP(=O)([O-])OP(=O)([O-])OC[C@H]1O[C@@H](n2cnc3c(N)ncnc32)[C@H](O)[C@@H]1OP(=O)([O-])[O-]
Right side:
- a triacylglycerol [triglyceride]: CHEBI:17855; formula C6H5O6R3, charge 0; SMILES [1*]C(=O)OCC(COC([3*])=O)OC([2*])=O
- CoA [coenzyme A(4−)]: CHEBI:57287; formula C21H32N7O16P3S, charge -4; SMILES CC(C)(COP(=O)([O-])OP(=O)([O-])OC[C@H]1O[C@@H](n2cnc3c(N)ncnc32)[C@H](O)[C@@H]1OP(=O)([O-])[O-])[C@@H](O)C(=O)NCCC(=O)NCCS
Reaction SMILES (left to right): [1*]C(=O)OCC(O)COC([2*])=O.*C(=O)SCCNC(=O)CCNC(=O)[C@H](O)C(C)(C)COP(=O)([O-])OP(=O)([O-])OC[C@H]1O[C@@H](N2C=NC3=C2N=CN=C3N)[C@H](O)[C@@H]1OP(=O)([O-])[O-]>>[1*]C(=O)OCC(COC([3*])=O)OC([2*])=O.CC(C)(COP(=O)([O-])OP(=O)([O-])OC[C@H]1O[C@@H](N2C=NC3=C2N=CN=C3N)[C@H](O)[C@@H]1OP(=O)([O-])[O-])[C@@H](O)C(=O)NCCC(=O)NCCS
Status: approved, chemically balanced.

Enzymes curated in Swiss-Prot (2 proteins, 1 organisms):
- Arabidopsis thaliana (Mouse-ear cress): PES2, Phytyl ester synthase 2, chloroplastic (Q9LW26; physiological direction left-to-right; experimental; PMID:22623494); PES1, Phytyl ester synthase 1, chloroplastic (Q9ZVN2; physiological direction left-to-right; experimental; PMID:22623494)

Literature: PMID:22623494
